Relations of Homo sapiens FAM162B in Comparative Toxicogenomics Database, through Pathway Commons
This database curates links between chemicals and genes. Its gene-to-gene pairs are inferred by rule, often only because both genes are linked to the same chemical, so the cited papers may not show a direct effect.

FAM162B has its expression controlled by NOG [PMID 27188386].
FAM162B is affected by 17beta-estradiol [PMID 22574217]; 5-aza-2'-deoxycytidine [PMID 23300844]; Arsenic [PMID 25304211]; all-trans-retinoic acid [PMID 21934132]; belinostat [PMID 26272509, 27188386]; benzo[a]pyrene [PMID 27901495]; benzo[a]pyrene diol epoxide I [PMID 20382639]; carbamazepine [PMID 25979313]; cisplatin [PMID 23300844]; clothianidin [PMID 31626844]; dorsomorphin [PMID 27188386]; entinostat [PMID 26272509, 27188386]; mercury dibromide [PMID 27188386]; nickel atom [PMID 24768652, 25583101]; panobinostat [PMID 26272509, 27188386]; silicon dioxide [PMID 25895662]; trichostatin A [PMID 24935251, 26272509, 27188386]; valproic acid [PMID 23179753, 24383497, 24935251, 25979313, 26272509, 27188386 and 1 more]; vorinostat [PMID 26272509, 27188386].